FAD biosynthesis in Methanoculleus marisnigri (strain ATCC 35101 / DSM 1498 / JR1)

Class: Cofactor biosynthesis

Sub-pathway: FAD from FMN
Step 1 of 1: FAD synthase, gene ribL (Memar_2296), UniProt A3CXW9, EC 2.7.7.2
  FMN + ATP + H(+) = FAD + diphosphate [RHEA:17237]
  Cofactors: a divalent metal cation
  Function: Catalyzes the transfer of the AMP portion of ATP to flavin mononucleotide (FMN) to produce flavin adenine dinucleotide (FAD) coenzyme.
  Evidence for the pathway: by sequence model
